Regulon: NarP regulon
Species: Vibrio fischeri ES114
Database: RegPrecise 3
Biological process: Nitrate and nitrite respiration
Effector: Nitrite; Nitrate
Regulator family: LuxR
Regulator locus tag: VF_1909
Regulog: NarP - Vibrionales
Regulator type: Transcription factor
Regulation mode: activator (repressor)
Size: 50 genes in 16 operons
Method: comparative genomics reconstruction; positions are relative to the first gene's start codon

Regulated operons:
- moaA-moaC-moaD-moaE. Site: TACCACTTTATAGATA at -256 (score 4.5). Genes: moaA (VF_0940): Molybdenum cofactor biosynthesis protein MoaA; moaC (VF_0941): Molybdenum cofactor biosynthesis protein MoaC; moaD (VF_0942): Molybdenum cofactor biosynthesis protein MoaD; moaE (VF_0943): Molybdenum cofactor biosynthesis protein MoaE.
- torY-torZ. Site: TAACCCCAAAGTGGTA at -66 (score 4.9). Genes: torY (VF_A0189): Biotin sulfoxide reductase, cytochrome c-type; torZ (VF_A0188): Biotin sulfoxide reductase.
- frdA-frdB-frdC-frdD. Site: TGCCCCATTAGTGGTA at -194 (score 4.5). Genes: frdA (VF_2334): Fumarate reductase subunit A (EC 1.3.5.4); frdB (VF_2335): Succinate dehydrogenase iron-sulfur protein (EC 1.3.99.1); frdC (VF_2336): Fumarate reductase subunit C (EC 1.3.5.4); frdD (VF_2337): Fumarate reductase subunit D (EC 1.3.5.4).
- pflB. Sites: TAATACTTATGGGGTA at -269 (score 4.6); TTCTACTAAAAAGGTA at -24 (score 4). Genes: pflB (VF_1590): Pyruvate formate-lyase (EC 2.3.1.54).
- narQ-narP. Site: TACCCCATAATGGTTA at -116 (score 4.7). Genes: narQ (VF_1908): Nitrate/nitrite sensor protein NarQ (EC 2.7.3.-); narP (VF_1909): Nitrate/nitrite response regulator protein NarP, LuxR family.
- nrfA. Sites: TACTCCTTTTGTGATA at -279 (score 4.3); TAACACTTAAGAGGTA at -191 (score 5.2); TACCTCTTAATTAGTA at -101 (score 4.7). Genes: nrfA (VF_1554): Nitrite reductase, cytochrome c(552).
- napF-napD-napA-napB-napC. Site: TAACCATTATGGGGTA at -87 (score 4.7). Genes: napF (VF_1907): Periplasmic nitrate reductase, ferredoxin-type protein NapF; napD (VF_1906): Periplasmic nitrate reductase component NapD; napA (VF_1905): Periplasmic nitrate reductase precursor (EC 1.7.99.4); napB (VF_1904): Nitrate reductase cytochrome c550-type subunit; napC (VF_1903): Cytochrome c-type protein NapC.
- nirB-nirD-nirC-cysG. Site: TACCACCTTAGAGCTA at -115 (score 4.7). Genes: nirB (VF_0776): Nitrite reductase large subunit (EC 1.7.1.4); nirD (VF_0775): Nitrite reductase small subunit (EC 1.7.1.4); nirC (VF_0774): Nitrite transporter, FNT family; cysG (VF_0773): Uroporphyrinogen-III methyltransferase (EC 2.1.1.107).
- fnr. Site: TACCACTTTAGTGCGA at -62 (score 4.2). Genes: fnr (VF_1308): Fumarate and nitrate reduction regulatory protein, Crp family.
- aspA-dcuA. Site: TACCACTAAAGAGGTG at -140 (score 4.9). Genes: aspA (VF_2353): Aspartate ammonia-lyase (EC 4.3.1.1); dcuA (VF_2354): C4-dicarboxylate transporter.
- ccmA-ccmB-ccmC-ccmD-ccmE-ccmF-ccmG-ccmH-ccmH. Site: TACCTACAAAGTGGTA at -192 (score 4.8). Genes: ccmA (VF_1824): ABC transporter involved in cytochrome c biogenesis, ATPase component CcmA; ccmB (VF_1823): ABC transporter involved in cytochrome c biogenesis, CcmB subunit; ccmC (VF_1822): Cytochrome c-type biogenesis protein CcmC, putative heme lyase for CcmE; ccmD (VF_1821): Cytochrome c-type biogenesis protein CcmD, interacts with CcmCE; ccmE (VF_1820): Cytochrome c-type biogenesis protein CcmE, heme chaperone; ccmF (VF_1819): Cytochrome c heme lyase, subunit CcmF; ccmG (VF_1818): Cytochrome c-type biogenesis protein CcmG/DsbE, thiol:disulfide oxidoreductase; ccmH (VF_1817): Cytochrome c heme lyase, subunit CcmH; ccmH (VF_1816): Cytochrome c heme lyase, subunit CcmH.
- pckA. Site: TACCACTTTATGGTTA at -125 (score 4.8). Genes: pckA (VF_2478): Phosphoenolpyruvate carboxykinase (EC 4.1.1.49).
- torE-torC-torA. Site: TTACTCTTTAGGGGTA at -257 (score 4.6). Genes: torE (VF_A0297): Trimethylamine N-oxide reductase, component TorE; torC (VF_A0298): Trimethylamine N-oxide reductase, component TorC; torA (VF_A0299): Trimethylamine N-oxide reductase, component TorA.
- dmsD-dmsX. Site: TACCTCTCAATGGGTA at -265 (score 4.5). Genes: dmsD (VF_A0083): Dimethyl sulfoxide reductase chaperone protein dmsD; dmsX (VF_A0084): Predicted ferredoxin.
- dmsA-dmsB-dmsC. Site: TACCCATTGAGAGGTA at -86 (score 4.7). Genes: dmsA (VF_A0082): Dimethyl sulfoxide reductase, chain A (EC 1.8.99.-); dmsB (VF_A0081): Dimethyl sulfoxide reductase, chain B (EC 1.8.99.-); dmsC (VF_A0080): Dimethyl sulfoxide reductase, chain C (EC 1.8.99.-).
- nrfB-nfrC-nrfD-nrfE-nrfX-nrfF. Sites: TACCTCTTAAGTGTTA at -294 (score 5.1); TATCACAAAAGGAGTA at -206 (score 4.3). Genes: nrfB (VF_1553): Cytochrome c-type protein NrfB precursor; nfrC (VF_1552): Nitrite reductase, Fe-S center subunit; nrfD (VF_1551): Nitrite reductase, NrfD component; nrfE (VF_1550): Nitrite reductase, cytochrome c-type heme lyase subunit nrfE; nrfX (VF_1549): Nitrite reductase, predicted component NrfX; nrfF (VF_1548): Nitrite reductase, cytochrome c-type heme lyase subunit nrfF.
